MNXR176706: L-serine-phosphatidylethanolamine phosphatidyltransferase

Reaction: ethanolamine (MNXM218) + 20:3-18:3-PS (MNXM32622) = 1-(11Z,14Z,17Z-eicoastrienoyl)-2-(9Z,12Z,15Z-octadecatrienoyl)-sn-glycero-3-phosphoethanolamine (MNXM32621) + L-serine (MNXM737787)
Mass and charge balanced.
Compounds:
- ethanolamine (MNXM218; chebi:57603), C2H8NO, charge 1, SMILES [NH3+]CCO
- 20:3-18:3-PS (MNXM32622; chebi:191345), C44H73NO10P, charge -1, SMILES CC/C=C\C/C=C\C/C=C\CCCCCCCCCC(=O)OC[C@H](COP(=O)([O-])OC[C@H]([NH3+])C(=O)[O-])OC(=O)CCCCCCC/C=C\C/C=C\C/C=C\CC
- 1-(11Z,14Z,17Z-eicoastrienoyl)-2-(9Z,12Z,15Z-octadecatrienoyl)-sn-glycero-3-phosphoethanolamine (MNXM32621; slm:000030785), C43H74NO8P, charge 0, SMILES CC/C=C\C/C=C\C/C=C\CCCCCCCCCC(=O)OC[C@H](COP(=O)([O-])OCC[NH3+])OC(=O)CCCCCCC/C=C\C/C=C\C/C=C\CC
- L-serine (MNXM737787; chebi:33384), C3H7NO3, charge 0, SMILES [NH3+][C@@H](CO)C(=O)[O-]
EC numbers: 2.7.8.29 (L-serine-phosphatidylethanolamine phosphatidyltransferase)

The same reaction in each source database:
- ModelSEED rxn23692 (L-serine-phosphatidylethanolamine phosphatidyltransferase; L-1-phosphatidylethanolamine:L-serine phosphatidyltransferase; PTDSS2 (gene name); RXN-1382.c.metaexp.CPD-8389_CPD-8403; phosphatidylserine synthase 2; serine-exchange enzyme II): L-Serine + 1-(11Z,14Z,17Z-eicosatrienoyl)-2-(9Z,12Z,15Z-octadecatrienoyl)-sn-glycero-3-phosphoethanolamine = Aminoethanol + 1-(11Z,14Z,17Z-eicosatrienoyl)-2-(9Z,12Z,15Z-octadecadienoyl)-sn-glycero-3-phosphoserine
- ModelSEED rxn37211 (L-serine-phosphatidylethanolamine phosphatidyltransferase; L-1-phosphatidylethanolamine:L-serine phosphatidyltransferase; PTDSS2 (gene name); RXN-1382.e.metaexp.CPD-8389_CPD-8403; phosphatidylserine synthase 2; serine-exchange enzyme II): L-Serine + 1-(11Z,14Z,17Z-eicosatrienoyl)-2-(9Z,12Z,15Z-octadecatrienoyl)-sn-glycero-3-phosphoethanolamine = Aminoethanol + 1-(11Z,14Z,17Z-eicosatrienoyl)-2-(9Z,12Z,15Z-octadecadienoyl)-sn-glycero-3-phosphoserine
